Class: enzyme

Ligands:
1. compound 7 [PMID: 32302132] (inhibitor, inhibition; pIC50 5.2; human; PMID 32302132)
2. compound 7c [PMID: 36414390] (inhibitor, inhibition; pIC50 7.4; human; PMID 36414390)

Target: CYP4Z1
Family: CYP4 family
Genes: human CYP4Z1